Single-Cell RNA-Sequencing Identifies Activation of TP53 and STAT1 Pathways in Human T Lymphocyte Subpopulations in Response to Ex Vivo Radiation Exposure
Single-Cell RNA-Sequencing Identifies Activation of TP53 and STAT1 Pathways in Human T Lymphocyte Subpopulations in Response to Ex Vivo Radiation Exposure. Maria Moreno-Villanueva, et al. Int J Mol Sci. 2019 May;20(9):2316. PMC6539494, F4

IPA analysis of the genes whose expressions were significantly altered when all cells were considered indicated that (A) TP53 is the primary response to radiation exposure in human T cells after 2 Gy gamma irradiation, and (B) activation of the STAT1/IRF1 signaling pathway in the irradiated cells.

Candidate Homo sapiens genes, from OCR of the figure and alias matching: NIN, PROM2, MYC
